Reaction: N,N-Diethyl-4-nitrosoaniline + NADPH = N,N-Diethyl-p-phenylenediamine + NADP(+)
Not balanced or not checked.
Compounds:
- N,N-Diethyl-4-nitrosoaniline (MNXM168378; sabiorkM:26961), C10H14N2O, charge 0, SMILES CCN(CC)C1=CC=C(N=O)C=C1
- NADPH (MNXM738702; chebi:57783), C21H26N7O17P3, charge -4, SMILES NC(=O)C1=CN([C@@H]2O[C@H](COP(=O)([O-])OP(=O)([O-])OC[C@H]3O[C@@H](N4C=NC5=C4N=CN=C5N)[C@H](OP(=O)([O-])[O-])[C@@H]3O)[C@@H](O)[C@H]2O)C=CC1
- N,N-Diethyl-p-phenylenediamine (MNXM168379; sabiorkM:26960), C10H16N2, charge 0, SMILES CCN(CC)C1=CC=C(N)C=C1
- NADP(+) (MNXM5; chebi:58349), C21H25N7O17P3, charge -3, SMILES NC(=O)C1=CC=C[N+]([C@@H]2O[C@H](COP(=O)([O-])OP(=O)([O-])OC[C@H]3O[C@@H](N4C=NC5=C4N=CN=C5N)[C@H](OP(=O)([O-])[O-])[C@@H]3O)[C@@H](O)[C@H]2O)=C1

The same reaction in each source database:
- SABIO-RK: H+ + NADPH + N,N-Diethyl-4-nitrosoaniline = NADP+ + N,N-Diethyl-p-phenylenediamine

Names: alcohol dehydrogenase (NADP(+))
EC numbers: 1.1.1.2 (alcohol dehydrogenase (NADP(+)))
Source identifiers: SABIO-RK 11762
MetaNetX MNXR130773
